Association of licensing factors with the pre-replicative complex
Signed pathway graph from Reactome. Organism: Homo sapiens.

- Cdt1:geminin activates or gives rise to (+) geminin:ubiquitin complex; CDT1
- UniProt:P62988 RPS27A subunit 1 76 1-76 activates or gives rise to (+) geminin:ubiquitin complex; CDT1
- E2F transcription factors activates transcription of (+) CDC6
- Orc1:Orc4:Orc5:Orc3:Orc2:origin is a complex of Orc4:Orc5:Orc3:Orc2:origin, ORC1L

Genes (4): CDC6, CDT1, ORC1, RPS27A